LRP4: innate immunity interactions
Curated in InnateDB. Organism: Homo sapiens.

- ZFP41 interacts with LRP4 (physical association). anti tag coimmunoprecipitation, epithelial cell, embryonic kidney cell line, PMID 26186194
- ZNF187 interacts with LRP4 (physical association). anti tag coimmunoprecipitation, epithelial cell, embryonic kidney cell line, PMID 26186194
- ZNF621 interacts with LRP4 (physical association). anti tag coimmunoprecipitation, epithelial cell, embryonic kidney cell line, PMID 26186194